Galactokinase (gene GALK1, UniProt A6H768, BMDBP00538)

Organism: Bos taurus
Type: enzyme
EC: 2.7.1.6
General function: Carbohydrate transport and metabolism
Specific function: Major enzyme for galactose metabolism.

Associated metabolites
D-Galactose; ADP

Pathways
Carbohydrate metabolism; Galactose Metabolism (SMP0087225)